MNXR155307: Carboxymycobactin reductase fadh

Reaction: FADH2 + 2 Iron(III) chelated carboxymycobactin T (R=8 carbon, final carbon is carboxyl group) = FAD + 2 Fe(2+) + 2 Carboxymycobactin T (R=8 carbon, final carbon is carboxyl group)
Not balanced or not checked.

The same reaction in each source database:
- BiGG CMCBTFR1 (Carboxymycobactin reductase fadh): Flavin adenine dinucleotide oxidized + 2 Fe2+ mitochondria + 2 H+ + 2 Carboxymycobactin T (R=8 carbon, final carbon is carboxyl group) = Flavin adenine dinucleotide reduced + 2 Iron(III) chelated carboxymycobactin T (R=8 carbon, final carbon is carboxyl group)
